Organism: Homo sapiens
Assembly: Heterotrimer

Components:
1. RANBP1 (Ran-specific GTPase-activating protein, UniProt P43487), 1 copy
2. RANGAP1 (Ran GTPase-activating protein 1, UniProt P46060), 1 copy
3. RAN (GTP-binding nuclear protein Ran, UniProt P62826), 1 copy

EC: 3.6.5
Rhea reactions: RHEA:19669
PDB structures: 1K5G
Evidence: biological system reconstruction evidence by experimental evidence from mixed species used in manual assertion (ECO:0005543); wwpdb:1K5D
References: PMID 14585972, PMID 16428860, PMID 11832950, PMID 36672435

Complex: RAN-RANBP1-RANGAP1, nucleocytoplasmic transport complex
Complex Portal accession: CPX-26763
Also called: RanGTPase complex

RanGTPase nucleocytoplasmic transport complex which acts as the cytoplasmic 'reset module' of the Ran GTPase cycle, ensuring directionality and fidelity of nucleocytoplasmic transport. RANBP1 binds RAN-GTP and enhances RANGAP1-mediated GTP hydrolysis on RAN. Efficient hydrolysis of cytoplasmic RAN-GTP promotes the release of RAN from transport receptors driving GTP-to-GDP conversion which resets the RAN cycle and enforces directional nucleocytoplasmic transport.

Properties: The positioning of a catalytic glutamine residue in RAN is thought to be essential for GTP hydrolysis, while RANGAP1's conserved highly-acidic C-terminal region is required for RAN binding and for stimulation of GTP hydrolysis. Phosphorylation of RANGAP1 (Ser358) is thought to affect stable complex formation with RANBP1 and RAN, suggesting that the Ran GTPase cycle may be controlled via the phosphorylation of RANGAP1.

Gene Ontology: small GTPase binding (GO:0031267); nucleocytoplasmic transport (GO:0006913); GTPase complex (GO:1905360); GTPase activity (GO:0003924)